phenylalanine synthesis, tyrosine synthesis in Arabidopsis thaliana
Subsystem of OptFlux repository model Arabidopsis_core_model, a genome-scale metabolic model of Arabidopsis thaliana. It holds 2 reactions and 4 genes.

- Chorismate => Prephenate in the chloroplast. CHR mutase (EC 5.4.99.5), encoded by CM1 [AT3G29200] or CM2 [AT5G10870] or CM3 [AT1G69370].
- Glutamate + Prephenate <=> alpha-Ketoglutarate, 2-Oxoglutarate + Arogenate in the chloroplast. Glu:PRE aminotransferase (EC 2.6.1.79), encoded by AAT [AT2G22250].

Genes: CM1, CM2, CM3, AAT